EPPIN
Organism: Homo sapiens
Identifier: O95925
Protein name: Eppin

Regulation collected from pathway and interaction resources:
1. E2F4 (Transcription factor E2F4) regulates transcription of EPPIN [HTRIdb; PMID 17531812]

Intercellular roles and location: ecm, extracellular, intracellular, secreted, secreted peptidase inhibitor